DDF1 regulon
Arabidopsis thaliana, AGRIS AtRegNet

Regulator gene: AT1G12610, Integrase-type DNA-binding superfamily protein

Targets (20):
- GUT2 (AT1G27440), Exostosin family protein: direct, Taylor-Teeples et al. 2014, PMID 25533953
- PHV (AT1G30490), Homeobox-leucine zipper family protein / lipid-binding START domain-containing protein: direct, Taylor-Teeples et al. 2014, PMID 25533953
- 4CL1 (AT1G51680), 4-coumarate:CoA ligase 1: direct, Taylor-Teeples et al. 2014, PMID 25533953
- BGLU46 (AT1G61820), beta glucosidase 46: direct, Taylor-Teeples et al. 2014, PMID 25533953
- KNAT7 (AT1G62990), homeobox knotted-like protein: direct, Taylor-Teeples et al. 2014, PMID 25533953
- VND7 (AT1G71930), vascular related NAC-domain protein 7: direct, Taylor-Teeples et al. 2014, PMID 25533953
- PHB (AT2G34710), Homeobox-leucine zipper family protein / lipid-binding START domain-containing protein: direct, Taylor-Teeples et al. 2014, PMID 25533953
- IRX9 (AT2G37090), Nucleotide-diphospho-sugar transferases superfamily protein: direct, Taylor-Teeples et al. 2014, PMID 25533953
- CYP98A3 (AT2G40890), cytochrome P450, family 98, subfamily A, polypeptide 3: direct, PMID 25533953
- MYB83 (AT3G08500), myb domain protein 83: direct, Taylor-Teeples et al. 2014, PMID 25533953
- ATCAD4 (AT3G19450), GroES-like zinc-binding alcohol dehydrogenase family protein: direct, Taylor-Teeples et al. 2014, PMID 25533953
- CCoAOMT1 (AT4G34050), S-adenosyl-L-methionine-dependent methyltransferases superfamily protein: direct, Taylor-Teeples et al. 2014, PMID 25533953
- MYB46 (AT5G12870), myb domain protein 46: direct, Taylor-Teeples et al. 2014, PMID 25533953
- IRX6 (AT5G15630), COBRA-like extracellular glycosyl-phosphatidyl inositol-anchored protein family: direct, Taylor-Teeples et al. 2014, PMID 25533953
- CESA4 (AT5G44030), cellulose synthase A4: direct, Taylor-Teeples et al. 2014, PMID 25533953
- HCT (AT5G48930), hydroxycinnamoyl-CoA shikimate/quinate hydroxycinnamoyl transferase: direct, Taylor-Teeples et al. 2014, PMID 25533953
- REV (AT5G60690), Homeobox-leucine zipper family protein / lipid-binding START domain-containing protein: direct, Taylor-Teeples et al. 2014, PMID 25533953
- NAC101 (AT5G62380), NAC-domain protein 101: direct, Taylor-Teeples et al. 2014, PMID 25533953
- AT5G60720, electron transporter, putative (Protein of unknown function, DUF547): direct, Taylor-Teeples et al. 2014, PMID 25533953
- AT4G27435, fiber (DUF1218): direct, Taylor-Teeples et al. 2014, PMID 25533953
